Pathway figure: Photoreceptor metabolic reprogramming: current understanding and therapeutic implications
Paper: Photoreceptor metabolic reprogramming: current understanding and therapeutic implications. Warren W. Pan, et al. Commun Biol. 2021;4:245. PMC7904922, F2
Candidate Homo sapiens genes, from OCR of the figure and alias matching: SLC2A1, HK2, WDTC1, PKM, LDHA

Caption: The molecular steps of aerobic glycolysis and the branching pathways of the pentose phosphate pathway (PPP), glycan synthesis, and serine biosynthesis. Mutated or deleted glycolytic enzymes associated with degenerative retinal phenotypes are highlighted in red (i.e., HK2, PKM2, and LDHA). Details and references for these mutations are specified in Table . Nicotinamide adenine dinucleotide and nicotinamide adenine dinucleotide phosphate in their reduced (NADH and NADPH) and oxidized (NAD+ and NADP+) forms and adenosine diphosphate (ADP) and adenosine triphosphate (ATP) are detailed. Glucose-6-P glucose-6-phosphate, fructose-6-P fructose-6-phosphate, glyceraldhyde-3-P glyceraldehyde 3-phosphate, GSH glutathione, HK2 hexokinase 2, PKM2 pyruvate kinase muscle isoform 2, and LDHA lactate dehydrogenase A.
